MNXR109592: R05445

Reaction: 2,6-dichlorohydroquinone + H2O = 6-Chlorobenzene-1,2,4-triol + chloride
Mass and charge balanced.
Compounds:
- 2,6-dichlorohydroquinone (MNXM2466; chebi:141024), C6H3Cl2O2, charge -1, SMILES [O-]C1=C(Cl)C=C(O)C=C1Cl
- H2O (WATER; mnx:WATER), H2O, charge 0, SMILES [H]O[H]
- 6-Chlorobenzene-1,2,4-triol (MNXM5023; chebi:2177), C6H5ClO3, charge 0, SMILES OC1=CC(O)=C(O)C(Cl)=C1
- chloride (MNXM735978; chebi:17996), Cl, charge -1, SMILES [Cl-]

The same reaction in each source database:
- KEGG R05445: 2,6-Dichlorohydroquinone + H2O <=> 6-Chlorobenzene-1,2,4-triol + Hydrochloric acid
- MetaCyc DICHCYCLO-RXN: 2,6-dichlorohydroquinone + H2O <=> 2-chlorobenzene-1,4,6-triol + chloride
- ModelSEED rxn03745 (R05445): H2O + 2,6-Dichlorohydroquinone = Cl- + 6-Chlorohydroxyquinol
